Lipids (part 6 of 6)
KEGG BRITE hierarchy br08002

[PK Polyketides]
    C03648 cis-3,4-Leucopelargonidin
    C09736 Fisetinidol-4beta-ol
    C05906 Leucocyanidin
    C05909 Leucodelphinidin
    C09757 7-Hydroxyflavan
    C09505 Broussin
    C09641 7,4'-Dihydroxyflavan
    C09650 7,4'-Dihydroxy-8-methylflavan
    C09760 Kazinol A
    C09646 7,3'-Dihydroxy-4'-methoxy-8-methylflavan
    C09617 Catechin 7-O-beta-D-xyloside
    C09478 Auriculoside
    C09636 Diffutin
    C10217 Cinchonain 1a
  PK1203 Proanthocyanidins
    C17639 Procyanidin B2
    C10238 Procyanidin B4
    C17640 Procyanidin B5
    C17624 Cinnamtannin A1
    C10221 Epicatechin-(4beta->8)-ent-epicatechin
    C09731 Epigallocatechin 3-gallate
    C09972 Theasinensin A
    C10222 [Epicatechin-(4beta->8)]5-epicatechin
    C10223 Epigallocatechin-(4beta->8)-epicatechin-3-O-gallate ester
    C10225 ent-Fisetinidol-(4beta->8)-catechin-(6->4beta)-ent-fisetinidol
    C10227 Gallocatechin-(4alpha->8)-epigallocatechin
    C10228 Gambiriin C
    C10209 Afzelechin-(4alpha->8)-afzelechin
    C10231 Guibourtinidol-(4alpha->6)-catechin
    C10233 Kandelin A-1
    C10234 Mahuannin D
    C10239 Robinetinidol-(4alpha->8)-catechin-(6->4alpha)-robinetinidol
  PK1204 Biflavonoids and polyflavonoids
    C09758 Isochamaejasmin
    C09761 Kolaflavanone
    C10048 Ginkgetin
    C10057 Hinokiflavone
    C10179 Robustaflavone
    C10182 Sciadopitysin
    C09763 Manniflavanone
    C10017 Agathisflavone
    C10018 Amentoflavone
    C10034 Cupressuflavone
  PK1205 Isoflavonoids
    C01927 Isoflavanone
    C10208 Daidzein
    C02495 2'-Hydroxydaidzein
    C00858 Formononetin
    C12125 Isoformononetin
    C02920 2'-Hydroxyformononetin
    C10527 Sayanedine
    C14313 3',4',7-Trihydroxyisoflavone
    C14314 4',6,7-Trihydroxyisoflavone
    C01562 Calycosin
    C10536 Texasin
    C10199 Afrormosin
    C14536 Glycitein
    C10518 Piscerythramine
    C00814 Biochanin A
    C10510 Orobol
    C10520 Pratensein
    C10203 Cajanin
    C12134 2'-Hydroxygenistein
    C12135 2'-Hydroxybiochanin A
    C10521 Prunetin
    C10471 Irisolidone
    C10534 Tectorigenin
    C17957 Irigenin
    C15076 5,6,7,4'-Tetramethoxyisoflavone
    C14458 Dihydrogenistein
    C15567 2,7,4'-Trihydroxyisoflavanone
    C16190 2,7-Dihydroxy-4'-methoxyisoflavanone
    C12631 2-Hydroxy-2,3-dihydrogenistein
    C16233 2,6,7,4'-Tetrahydroxyisoflavanone
    C00786 (-)-Vestitone
    C03567 2'-Hydroxydihydrodaidzein
    C02675 Dihydrobiochanin A
    C10204 Cajanol
    C10415 (+-)-Dalbergioidin
    C10419 Ferreirin
    C10457 Homoferreirin
    C16188 7-Hydroxy-2',4',5'-trimethoxyisoflavone
    C06563 Genistein
    C10542 Wighteone
    C10486 Licoisoflavone A
    C10498 Luteone
    C07290 7-O-Methylluteone
    C17765 Licoricone
    C10418 (+-)-5-Deoxykievitone
    C01590 Kievitone
    C02549 Kievitone hydrate
    C10530 Sophoraisoflavanone A
    C10207 Cyclokievitone
    C10511 Osajin
    C10519 Pomiferin
    C10522 Pseudobaptigenin
    C19727 5-Hydroxypseudobaptigenin
    C03662 2'-Hydroxypseudobaptigenin
    C16226 2',7-Dihydroxy-4',5'-methylenedioxyisoflavone
    C16227 (+)-Sophorol
    C16228 (-)-Sophorol
    C10201 Betavulgarin
    C10467 Irilone
    C17958 Irisflorentin
    C10524 Puerarin
    C10216 Daidzin
    C16191 Malonyldaidzin
    C10509 Ononin
    C16222 Formononetin 7-O-glucoside-6''-O-malonate
    C16195 Glycitin
    C16197 Malonylglycitin
    C10420 Genistein 8-C-glucoside
    C09126 Genistein 7-O-beta-D-glucoside
    C16192 Malonylgenistin
    C05376 Biochanin A-beta-D-glucoside
    C12625 Biochanin A 7-O-(6-O-malonyl-beta-D-glucoside)
    C10465 Iridin
    C10533 Tectoridin
    C10416 Dalpanin
    C10513 Paniculatin
    C17057 Puerarin xyloside
  PK1206 Rotenoid flavonoids
    C07593 Rotenone
    C10506 Millettone
    C10512 Pachyrrhizone
    C10532 Sumatrol
    C10417 Deguelin
    C10537 Toxicarol
    C10535 Tephrosin
    C10525 Rotenonone
  PK1207 Pterocarpans
    C15509 Glyceocarpin
    C05230 Phaseollidin
    C10514 (-)-Phaseollin
    C01729 (+)-Medicarpin
    C10503 (-)-Medicarpin
    C04271 3,9-Dihydroxypterocarpan
    C16229 (+)-Maackiain
    C10502 (-)-Maackiain
    C10508 (-)-Nissolin
    C17416 Astrapterocarpan
    C10531 (-)-Sparticarpin
    C10461 4-Hydroxyhomopterocarpin
    C01701 (-)-Glyceollin I
    C10422 (-)-Glyceollin II
    C15511 Glyceollin III
    C10206 Cristacarpin
    C15510 4-Glyceollidin
    C10516 Pisatin
    C10198 (-)-Acanthocarpan
    C01263 (6aS,11aS)-3,6a,9-Trihydroxypterocarpan
    C10424 Hildecarpin
    C10539 (-)-Variabilin
    C16230 (+)-6a-Hydroxymaackiain
    C10200 Anhydroglycinol
    C16223 (-)-Medicocarpin
    C16224 Medicarpin 3-O-glucoside-6'-malonate
    C10538 Trifolirhizin
    C16231 (-)-Maackiain-3-O-glucosyl-6''-O-malonate
  PK1208 Isoflavans
    C14131 Equol
    C10507 Mucronulatol
    C10526 (-)-Sativan
    C10540 (+)-Vestitol
    C16225 (-)-Vestitol
    C16187 7,2'-Dihydroxy-4'-methoxy-isoflavanol
    C16986 Licoricidin
    C10495 Lotisoflavan
    C10202 Bowdichione
    C10421 Glabridin
    C10425 Hispaglabridin A
    C10515 (-)-Phaseollinisoflavan
  PK1209 Coumestan flavonoids
    C10523 Psoralidin
    C10529 Sojagol
    C10205 Coumestrol
    C16968 Glycyrol
    C10541 Wedelolactone
  PK1210 Neoflavonoids
    C09158 Calophyllolide
    C09275 Mammeisin
    C10414 Dalbergin
    C10504 Melannin
    C09920 Brazilin
    C09931 Haematoxylin
    C10505 (R)-4-Methoxydalbergione
  PK1211 Flavones and Flavonols
    C10043 Flavone
    C14137 6-Hydroxyflavone
    C11264 7-Hydroxyflavone
    C14344 4',6-Dihydroxyflavone
    C15203 6-Hydroxy-2'-methoxyflavone
    C15222 3,6,4'-Trihydroxyflavone
    C10107 Myricetin
    C10084 Isorhamnetin
    C04293 Chrysoeriol
    C05903 Kaempferol
    C10037 Resokaempherol
    C10041 Fisetin
    C10177 Robinetin
    C00389 Quercetin
    C04443 3-O-Methylquercetin
    C01477 Apigenin
    C10019 Apigenin 7,4'-dimethyl ether
    C05902 3-Methoxyapigenin
    C01514 Luteolin
    C12123 7,4'-Dihydroxyflavone
    C10047 Geraldone
    C10121 Primetin
    C10594 Ficine
    C10601 Isoficine
    C10028 Chrysin
    C10029 Chrysin 5,7-dimethyl ether
    C11621 Tectochrysin
    C01470 Acacetin
    C10098 Kaempferide
    C10188 Tamarixetin
    C10038 Diosmetin
    C10192 Tricetin
    C19739 3'-O-Methyltricetin
    C19807 3',4',5'-O-Trimethyltricetin
    C10193 Tricin
    C10106 Morusin
    C10079 Isoetin
    C10046 Genkwanin
    C10023 Baicalein
    C10024 Baicalein 5,6,7-trimethyl ether
    C10609 Phyllospadine
    C10184 Scutellarein
    C10058 Hispidulin
    C17784 Pectolinarigenin
    C17785 Cirsimaritin
    C15100 4',6-Dihydroxy-5,7-dimethoxyflavone
    C14985 6-Hydroxy-4',5,7-trimethoxyflavone
    C14472 4',5,6,7-Tetramethoxyflavone
    C10033 Cirsiliol
    C10040 Eupatilin
    C10072 6-Hydroxyluteolin
    C10119 Pedalitin
    C10032 Cirsilineol
    C10191 Thymonin
    C10186 Sinensetin
    C17787 Arcapillin
    C10113 Norwogonin
    C10197 Wogonin
    C10097 Isoscutellarein
    C10078 Hypolaetin
    C10111 Nevadensin
    C09982 Acerosin
    C10190 Tangeretin
    C15031 Nortangeretin
    C14476 Xanthomicrol
    C14986 2-(4-Hydroxyphenyl)-5,6,7-trimethoxy-4H-1-benzopyran-4-one
    C15109 Gardenin B
    C10183 Scullcapflavone II
    C10112 Nobiletin
    C14943 2-(2,5-Dimethoxyphenyl)-5,6,7,8-tetramethoxy-4H-1-benzopyran-4-one
    C14944 2-(3,5-Dimethoxyphenyl)-5,6,7,8-tetramethoxy-4H-1-benzopyran-4-one
    C14942 2-(2,4,5-Trimethoxyphenyl)-5,6,7,8-tetramethoxy-4H-1-benzopyran-4-one
    C14953 2-(3,4,5-Trimethoxyphenyl)-5,6,7,8-tetramethoxy-4H-1-benzopyran-4-one
    C14948 2-(4-Ethoxyphenyl)-5,6,7,8-tetramethoxy-4H-1-benzopyran-4-one
    C14963 2-[4-(Acetyloxy)phenyl]-5,6,7,8-tetramethoxy-4H-1-benzopyran-4-one
    C10036 Datiscetin
    C11325 8-(3,3-Dimethylallyl)chrysin
    C11324 6-(3,3-Dimethylallyl)chrysin
    C11573 6,8-Di-(3,3-dimethylallyl)chrysin
    C11574 6-Geranylchrysin
    C11575 8-Geranylchrysin
    C11576 6-(3,3-Dimethylallyl)galangin
    C10049 Glepidotin A
    C11581 8-(1,1-Dimethylallyl)galangin
    C11579 8-(1,1-Dimethylallyl)-3-methylgalangin
    C11578 8-(3,3-Dimethylallyl)-3-methylgalangin
    C11580 8-(1,1-Dimethylallyl)kaempferide
    C10045 Galangin 3,5,7-trimethyl ether
    C10044 Galangin
    C11577 3-Methylgalangin
    C10602 Lilaline
    C10194 Velloquercetin
    C10120 Pinoquercetin
    C12633 Laricitrin
    C11620 Syringetin
    C04444 3,7,4'-Tri-O-methylquercetin
    C10115 Oxyayanin A
    C10105 Morin
    C10022 Azaleatin
    C17059 Rhamnocitrin
    C10176 Rhamnetin
    C10117 Pachypodol
    C10068 6-Hydroxykaempferol
    C02806 8-Hydroxykaempferol
    C10180 Santin
    C01265 3,7-Di-O-methylquercetin
    C04581 Tomentin
    C10031 Chrysosplenol C
    C04552 Chrysosplenol D
    C10122 Quercetagetin
    C10118 Patuletin
    C10021 Axillarin
    C17788 Eupatolitin
    C10116 Oxyayanin B
    C10030 Chrysosplenetin
    C10027 Chlorflavonin
    C10185 Sexangularetin
    C10189 Tambulin
    C04109 3,3',4',5,7,8-Hexahydroxyflavone
    C04527 Corniculatusin
    C10035 Dasytrichone
    C00616 Quercetin 3-sulfate
    C01155 Quercetin 3,3'-bissulfate
    C01156 Quercetin 3,4'-bissulfate
    C03897 Quercetin 3,3',7-trissulfate
    C03898 Quercetin 3,4',7-trissulfate
    C01714 Apigenin-6-C-glucoside
    C01460 Vitexin
    C04608 Apigenin 7-O-beta-D-glucoside
    C10020 Apigenin 7-(6''-malonylglucoside)
    C01821 Isoorientin
    C10114 Orientin
    C03951 Luteolin 7-O-beta-D-glucoside
    C10103 Luteolin 7-O-(6''-malonylglucoside)
    C03515 Luteolin 7-O-glucuronide
    C05990 Isoscoparine
    C17835 Swertisin
    C10187 Swertiajaponin
    C10025 Baicalin
    C17056 Plantaginin
    C17762 Homoplantaginin
    C10104 6-Methoxyluteolin 7-rhamnoside
    C17763 6-Hydroxyluteolin 7-glucoside
    C12249 Kaempferol 3-O-glucoside
    C17140 Tribuloside
    C12626 Kaempferol 3-O-beta-D-galactoside
    C20727 Kaempferol 3-O-beta-D-xyloside
    C16911 Afzelin
    C05623 Quercetin 3-O-glucoside
    C12638 Quercetin 3-O-(6-O-malonyl-beta-D-glucoside)
    C12639 Quercetin 7-O-beta-D-glucoside
    C10073 Hyperin
    C01750 Quercitrin
    C10108 Myricitrin
    C10051 Gossypetin 8-O-glucoside
    C10050 Gossypetin 8-rhamnoside
    C10042 Fisetin 8-C-glucoside
    C10181 Schaftoside
    C04024 Vitexin 2''-O-beta-D-glucoside
    C12628 Vitexin 2''-O-beta-L-rhamnoside
    C10195 Vicenin-2
    C10196 Violanthin
    C10110 Neoschaftoside
    C08064 Saponarin
    C04199 Isovitexin 2''-O-beta-D-glucoside
    C16491 Isovitexin 2''-O-arabinoside
    C04858 Apigenin 7-O-[beta-D-apiosyl-(1->2)-beta-D-glucoside]
    C05622 Malonylapiin
    C12627 Apigenin 7-O-neohesperidoside
    C10026 Carlinoside
    C10109 Neocarlinoside
    C03870 Isoorientin 2''-O-rhamnoside
    C10102 Lucenin-2
    C12630 Luteolin 7-O-neohesperidoside
    C12632 Luteolin 7-O-[beta-D-glucuronosyl-(1->2)-beta-D-glucuronide]
    C10039 Diosmetin 7-O-rutinoside
    C17834 Spinosin
    C17837 Isospinosin
    C17836 6''-Feruloylspinosin
    C12629 7-O-Methylvitexin 2''-O-beta-L-rhamnoside
    C12634 Kaempferol 3-O-beta-D-glucosyl-(1->2)-beta-D-glucoside
    C16490 Kaempferol 3-O-beta-D-glucosylgalactoside
    C21833 Kaempferol-3-O-rutinoside
    C21854 Kaempferol 3-O-rhamnoside-7-O-glucoside
    C17600 Multiflorin B
    C16981 Kaempferitrin
    C17555 Icariin
    C12637 Quercetin 3-O-[beta-D-xylosyl-(1->2)-beta-D-glucoside]
    C19796 Quercetin 3-O-rhamnoside 7-O-glucoside
    C12667 Quercetin 3-O-beta-D-glucosyl-(1->2)-beta-D-glucoside
    C05625 Rutin
    C17563 Multinoside A
    C04900 Luteolin 7-O-[beta-D-glucuronosyl-(1->2)-beta-D-glucuronide]-4'-O-beta-D-glucuronide
    C12635 Kaempferol 3-O-beta-D-glucosyl-(1->2)-beta-D-glucosyl-(1->2)-beta-D-glucoside
    C12636 Kaempferol 3-O-[6-(4-coumaroyl)-beta-D-glucosyl-(1->2)-beta-D-glucosyl-(1->2)-beta-D-glucoside]
    C12668 Quercetin 3-sophorotrioside
    C10175 Quercetin 3-(2G-xylosylrutinoside)
    C10178 Robinin
  PK1212 Chalcones and dihydrochalcones
    C01484 Chalcone
    C08649 Isobutrin
    C16978 Isoliquiritin
    C08573 Abyssinone VI
    C08648 Isobavachalcone
    C16416 Desmethylxanthohumol
    C21492 4'-O-Methylxanthohumol
    C22048 4-O-Methylxanthohumol
    C16404 Pinocembrin chalcone
    C14231 4-Hydroxychalcone
    C14232 4'-Hydroxychalcone
    C09321 2'-Hydroxychalcone
    C14585 4-Chlorochalcone
    C15525 Eriodictyol chalcone
    C14894 3',6'-Dihydroxy-2',4,4'-trimethoxy-chalcone
    C08650 Isoliquiritigenin
    C15531 2'-O-Methylisoliquiritigenin
    C16405 Homoeriodictyol chalcone
    C08578 Butein
    C08724 Okanin
    C06561 Naringenin chalcone
    C17445 Kuraridinol
    C16417 Xanthohumol
    C01592 Licodione
    C02922 2'-O-Methyllicodione
    C08598 Carthamone
    C10721 Rottlerin
    C09618 Davidigenin
    C09644 2',6'-Dihydroxy-4'-methoxydihydrochalcone
    C09975 2',4',6'-Trihydroxy-3'-formyldihydrochalcone
    C09759 Isouvaretin
    C09829 Piperaduncin B
    C09978 Uvaretin
    C09754 Glycyphyllin
    C00774 Phloretin
    C09471 Asebogenin
    C09774 2'-O-Methylodoratol
    C09807 Odoratol
    C16407 2',4,4',6'-Tetrahydroxychalcone 4'-O-glucoside
    C16408 2',3,4,4',6'-Peptahydroxychalcone 4'-O-glucoside
    C01604 Phlorizin
    C16406 Phlorizin chalcone
  PK1213 Aurone flavonoids
    C08644 Hispidol
    C08730 Sulphuretin
    C08720 Maritimetin
    C08651 Leptosidin
    C08576 Aureusidin
    C08577 Bracteatin
    C08722 4,5-Methylenedioxy-6-hydroxyaurone
    C16409 Aureusidin 6-O-glucoside
    C16410 Bracteatin 6-O-glucoside
  PK1214 Flavanones
    C00509 Naringenin
    C05631 Eriodictyol
    C08719 Sophoranone
    C09318 Abyssinone I
    C09319 Abyssinone V
    C14221 6-Hydroxyflavanone
    C14290 7-Hydroxyflavanone
    C14241 4'-Hydroxyflavanone
    C09762 Liquiritigenin
    C09616 Butrin
    C09614 Butin
    C09752 Glabranin
    C09753 Glepidotin B
    C09808 Phellamurin
    C09939 Strobopinin
    C09827 Pinocembrin
    C16419 Pinostrobin
    C09724 6,8-Diprenylnaringenin
    C09832 6-Prenylnaringenin
    C18023 Sophoraflavanone B
    C09734 Farrerol
    C05334 4'-Methoxy-5,7-dihydroxyflavonone
    C01709 Hesperetin
    C14969 4',6-Dihydroxy-5,7-dimethoxyflavanone
    C14940 2,3-Dihydro-2-(4-hydroxyphenyl)-5,6,7,8-tetramethoxy-4H-1-benzopyran-4-one
    C14997 6-Hydroxy-4',5,7-trimethoxyflavanone
    C15118 4',5,6,7-Tetramethoxyflavanone
    C15019 4'-Hydroxy-5,6,7-trimethoxyflavanone
    C08600 Silandrin
    C07610 Silymarin
    C16808 Isosilybin
    C08717 Silychristin
    C09831 5'-Prenylhomoeriodictyol
    C09756 Homoeriodictyol
    C18053 Sophoraflavanone G
    C18024 Leachianone G
    C17446 Kurarinone
    C17444 Kurarinol
    C09833 Sakuranetin
    C09479 Betagarin
    C16232 6,7,4'-Trihydroxyflavanone
    C16940 Carthamidin
    C05911 Pentahydroxyflavanone
    C01617 Taxifolin
    C09770 6-Methoxytaxifolin
    C09967 Taxifolin 3-O-acetate
    C00974 Dihydrokaempferol
    C09764 6-Methoxyaromadendrin 3-O-acetate
    C12316 cis-Dihydroquercetin
    C02906 Dihydromyricetin
    C01378 Fustin
    C03052 2,3-Dihydrogossypetin
    C09751 Garbanzol
    C09826 Pinobanksin
    C16418 Pinobanksin 3-O-acetate
    C16492 8-C-Glucosylnaringenin
    C09099 Naringenin 7-O-beta-D-glucoside
    C16422 Hesperetin 7-O-glucoside
    C17531 Plantagoside
    C17675 Neocarthamin
    C17391 Sakuranin
    C09803 Neoastilbin
    C17449 Astilbin
    C16989 Liquiritin
    C09789 Naringin
    C09793 Narirutin
    C09830 Poncirin
    C09805 Neoeriocitrin
    C09732 Eriocitrin
    C09755 Hesperidin
    C09806 Neohesperidin
    C17393 Methyl hesperidin
    C09828 Pinocembrin 7-rhamnosylglucoside
  PK1215 Dihydroflavonols
  PK1216 Other Flavonoids
    C08993 Vignafuran
    C08974 Sainfuran
    C10491 Lonchocarpenin
PK13 Aromatic polyketides
  PK1301 Monocyclic aromatic polyketides
    C01839 Orsellinic acid
    C02657 6-Methylsalicylic acid
  PK1302 Naphthalenes and naphthoquinones
    C17672 Torachrysone
    C20803 5-Methyl-1-naphthoate
    C20805 3-Hydroxy-5-methyl-1-naphthoate
    C20980 3-Methoxy-5-methyl-1-naphthoate
    C20856 2-Hydroxy-5-methyl-1-naphthoate
    C20857 2,7-Dihydroxy-5-methyl-1-naphthoate
    C20841 2-Hydroxy-7-methoxy-5-methyl-1-naphthoate
    C21320 3,6,8-Trihydroxy-2-naphthoate
    C21321 3,6,7,8-Tetrahydroxy-2-naphthoate
    C21322 3-Hydroxy-6,7,8-trimethoxy-2-naphthoate
    C21323 3-Hydroxy-7,8-dimethoxy-6-isopropoxy-2-naphthoate
    C04033 1,3,6,8-Naphthalenetetrol
    C18012 Flaviolin
    C18013 3,3'-Biflaviolin
    C18014 3,8'-Biflaviolin
    C20984 3-Linalylflaviolin
    C21001 2-O,3-Dimethylflaviolin
    C21002 6-Linalyl-2-O,3-dimethylflaviolin
    C21003 7-O-Geranyl-2-O,3-dimethylflaviolin
    C12048 Griseorhodin A
  PK1303 Benzoisochromanquinones
    C10340 Eleutherin
    C02879 Protoaphin aglucone
    C10377 Nanaomycin A
    C12436 Dihydrokalafungin
    C06691 Actinorhodin
    C18359 Dihydrogranaticin
    C06799 Granaticin
    C12437 Medermycin
  PK1304 Anthracenes and phenanthrenes
    C10314 Chrysophanic acid 9-anthrone
    C16760 Aloe emodin anthrone
    C10305 Barbaloin
    C17778 Isobarbaloin
    C10307 Cascaroside A
    C16799 Cascaroside B
    C16801 Cascaroside C
    C16800 Cascaroside D
    C10404 Sennoside A
    C13526 Sennoside B
    C16797 Sennoside C
    C16798 Sennoside D
    C07606 Hypericin
    C10392 Pseudohypericin
    C12080 Resistomycin
    C16207 Anthraquinone
    C02980 Hydroxyanthraquinone
    C10312 Danthron
    C01474 Alizarin
    C10291 Alizarin 2-methyl ether
    C10297 Anthragallol
    C10395 Purpurin
    C10397 Purpurin 1-methyl ether
    C10394 Pseudopurpurin
    C10405 Tectoquinone
    C10354 2-Hydroxymethylanthraquinone
    C10327 Digiferrugineol
    C10402 Rubiadin
    C10369 Lucidin
    C10370 Lucidin omega-methyl ether
    C10374 Morindaparvin A
    C10376 Morindone
    C10315 Chrysophanol
    C10316 Chrysophanol 8-O-beta-D-glucoside
    C10379 2-Hydroxychrysophanol
    C16796 Islandicin
    C10343 Emodin
    C10345 Emodin 8-glucoside
    C10294 Aloe-emodin
    C17810 Citreorosein
    C10311 7-Chloroemodin
    C10360 2-Isoprenylemodin
    C10401 Rhein
    C10329 1,4-Dihydroxy-2-methylanthraquinone
    C01448 Questin
    C17811 Questinol
    C17045 Physcion
    C10382 Physcion 8-gentiobioside
    C10384 Physcion 8-glucoside
    C10346 Frangulin A
    C10349 Frangulin B
    C16802 Glucofrangulin A
    C16803 Glucofrangulin B
    C17039 Obtusifolin
    C10381 Obtusifolin 2-glucoside
    C17040 Obtusin
    C17670 Aurantio-obtusin
    C10303 Aurantio-obtusin beta-D-glucoside
    C17669 Chryso-obtusin
    C10313 Chryso-obtusin glucoside
    C10407 Ventinone A
    C18840 R1128A
    C18841 R1128B
    C18842 R1128C
    C18843 R1128D
    C10334 Dothistromin
    C10365 Knipholone
    C10308 Cassiamin C
  PK1305 Anthracyclinones
    C12424 Aklavinone
    C12425 epsilon-Rhodomycinone
    C18631 Nogalavinone
    C18632 1-OH-Nogalamycinone
    C12419 Auramycinone
    C18634 Aclacinomycin T
    C20689 15-Demethylaclacinomycin T
    C18635 Aclacinomycin S
    C18637 Aclacinomycin N
    C18638 Aclacinomycin A
    C18639 Aclacinomycin Y
    C18640 epsilon-Rhodomycin T
    C18641 15-Demethoxy-epsilon-rhodomycin
    C18642 Rhodomycin B
    C12426 Rhodomycin D
    C12427 10-Carboxy-13-deoxycarminomycin
    C12428 13-Deoxycarminomycin
    C12431 13-Dihydrocarminomycin
    C12432 Carminomycin
    C01661 Adriamycin
    C01907 Daunorubicin
    C12429 13-Deoxydaunorubicin
    C12430 13-Dihydrodaunorubicin
    C12433 (13S)-13-Dihydrodaunorubicin
    C18633 Nogalamycin
  PK1306 Dibenzofurans, griseofulvins, dibenzopyrans and xanthones
    C10101 (-)-Usnic acid
    C06686 Griseofulvin
    C18838 Dehydrogriseofulvin
    C10061 Euxanthone
    C10054 Calophyllin B
    C10094 1,3,5-Trihydroxyxanthone
    C10056 Demethylbellidifolin
    C10053 Bellidifolin
    C10081 Mesuaxanthone A
    C10082 Mesuaxanthone B
    C10091 Swerchirin
    C10060 3,5-Dimethoxy-1,6-dihydroxyxanthone
    C10065 Gentisein
    C10066 Gentisin
    C10070 Isogentisin
    C10086 Norathyriol
    C10052 Athyriol
    C10069 Isoathyriol
    C10064 Gentiacaulein
    C10083 2-O-Methylswertianin
    C10087 Norlichexanthone
    C10088 Norswertianin
    C10092 Swertianin
    C10095 Tripteroside
    C17809 Polygonimitin B
    C10093 Swertianolin
    C10089 Norswertianolin
    C10077 Mangiferin
    C16979 Isomangiferin
    C10075 Lancerin
    C10067 Irisxanthone
    C10080 Mangostin
    C10071 1-Isomangostin
    C10063 Gartanin
    C10054 Calophyllin B
    C10076 Macluraxanthone
    C10055 Dehydrocycloguanandin
    C10059 6-Deoxyjacareubin
    C10074 Jacareubin
    C10090 Psorospermin
  PK1307 Diphenylmethanes, acylphloroglucinols and benzophenones
  PK1308 Depsides and depsidones
    C02868 Lecanoric acid
    C20046 Mollicellin C
  PK1309 Diphenyl ethers, biphenyls, dibenzyls and stilbenes
    C01745 Pinosylvin
    C10288 Rhaponticin
    C11591 DIDS
    C13632 4,4'-Dihydroxy-alpha-methylstilbene
    C03582 3,4',5-Trihydroxystilbene
    C05901 3,3',4'5-Tetrahydroxystilbene
    C10245 Astringin
    C10250 Chlorophorin
    C10264 3-Hydroxy-5-methoxy-6-prenylstilbene-2-carboxylic acid
    C10266 Isorhapontin
    C10273 Oxyresveratrol
    C10275 Piceid
    C10276 Pinosylvin methyl ether
    C10285 4-Prenylresveratrol
    C10287 Pterostilbene
    C13702 4-Acetamido-4'-isothiocyanostilbene-2,2'-disulphonic acid
    C13706 DNDS
    C14233 4,4'-Dihydroxystilbene
    C14622 (E)-1-Methoxy-4-[2-(4-nitrophenyl)ethenyl]benzene
    C14662 (E)-4-Nitrostilbene
    C14679 p-Methoxystilbene
    C14739 alpha,alpha'-Diethyl-3,4,3',4'-stilbenetetraol
    C14740 alpha,alpha'-Diethyl-3,4,4'-stilbenetriol
    C14763 trans-4-Hydroxystilbene
    C15066 alpha,alpha'-Diethyl-4,4'-bis(2-propynyloxy)stilbene
    C15131 2,5-Dimethoxystilbene
    C15268 trans-2-(4-Nitrophenyl)-3-phenyloxirane
    C15296 4,4'-Dinitrostilbene
    C15457 trans-2-(4-Methoxyphenyl)-3-(4-nitrophenyl)oxirane
    C16014 cis-Stilbene oxide
    C16604 2-Hydroxyiminostilbene
    C10247 Batatasin IV
    C10253 Demethylbatatasin IV
    C10254 Dihydropinosylvin
    C10255 Dihydroresveratrol
    C10256 4,4'-Dihydroxy-3,5-dimethoxydihydrostilbene
    C10259 Glepidotin C
    C10268 Lunularic acid
    C10269 Lunularin
    C10271 3'-O-Methylbatatasin III
    C10281 4-Prenyldihydropinosylvin
    C14341 4,4'-Dihydroxybibenzyl
    C14685 1,2-Dihydrostilbene
  PK1310 Benzofuranoids
  PK1311 Benzopyranoids
    C20210 Eugenin
    C09012 Lathodoratin
    C09017 Precocene I
    C09018 Precocene II
    C09010 Khellin
    C09016 5-O-Methylvisamminol
    C09000 Cimifugin
    C09049 Visnagin
    C08999 Capillarisin
    C08485 2-(4-Methoxyphenethyl)chromone
    C09002 8-(3,3-Dimethylallyl)spatheliachromene
    C09031 Pulverochromenol
    C09030 Ptaeroglycol
    C17483 Hamaudol
    C09014 5-O-Methylalloptaeroxylin
    C09029 Ptaerochromenol
    C09048 Spathelia bischromene
    C17869 Sanggenon A
    C12148 Stigmatellin A
    C12149 Stigmatellin X
    C12150 Stigmatellin Y
    C09011 Khellol glucoside
    C17484 sec-o-Glucosylhamaudol
    C08994 Aloesin
    C08996 Biflorin
  PK1312 Other aromatic polyketides
    C07578 Cannabidiol
    C07580 Cannabinol
    C10784 Cannabidiolic acid
    C06972 Tetrahydrocannabinol
    C21903 Delta9-Tetrahydrocannabinolate
    C20218 Cannabielsoin
    C20217 Cannabidivarin
    C12382 4-Demethylpremithramycinone
    C12383 Premithramycinone
    C12384 Premithramycin A1
    C12385 Premithramycin A2'
    C12386 Premithramycin A3'
    C12387 Premithramycin A3
    C18710 3A-Deolivosylpremithramycin B
    C12388 Premithramycin B
    C18711 Mithramycin DK
    C12389 Mithramycin
    C12371 Tetracenomycin A2
    C12377 Tetracenomycin B1
    C12378 Tetracenomycin B2
    C12369 Tetracenomycin B3
    C12376 Tetracenomycin D1
    C12368 Tetracenomycin D3
    C12375 Tetracenomycin D3 methylester
    C12370 Tetracenomycin E
    C12367 Tetracenomycin F1
    C12373 Tetracenomycin F1 methylester
    C12374 Decarboxytetracenomycin F1
    C12366 Tetracenomycin F2
    C12380 Tetracenomycin X
    C06801 Tetracenomycin C
    C12379 8-Demethyltetracenomycin C
    C20974 8-Demethyl-8-alpha-L-rhamnosyltetracenomycin C
    C20975 8-Demethyl-8-(2-O-methyl-alpha-L-rhamnosyl)tetracenomycin C
    C20976 8-Demethyl-8-(2,3-di-O-methyl-alpha-L-rhamnosyl)tetracenomycin C
    C20977 8-Demethyl-8-(2,3,4-tri-O-methyl-alpha-L-rhamnosyl)tetracenomycin C
    C12381 Elloramycin A
    C06775 11-O-Demethylpradinone I
    C06773 11-O-Demethylpradinone II
    C06774 11-O-Demethyl-7-methoxypradinone II
    C06777 Pradimicinone I
    C06780 Pradimicinone II
    C06776 11-O-Demethylpradimicinone I
    C06778 11-O-Demethylpradimicinone II
    C06779 11-O-Demethyl-7-methoxypradimicinone II
    C06781 7-Methoxypradimicinone II
    C06787 Dexylosylbenanomicin A
    C06785 Dexylosylpradimicin C
    C06782 7-Hydroxylpradimicin A
    C06784 Pradimicin A
    C06783 Pradimicin B
    C06786 Pradimicin C
    C06788 Benanomicin A
PK14 Non-ribosomal peptide/polyketide hybrids
  C15773 Bleomycin
  C15774 Bleomycin A
  C06854 Bleomycin A2
  C15775 Bleomycin B
  C01895 Bleomycin B2
  C16790 Coronatine
  C12153 Epothilone A
  C12154 Epothilone B
  C15694 Epothilone C
  C12039 Epothilone D
  C05371 Microcystin LR
  C19995 Microcystin RR
  C19996 Microcystin RA
  C19997 Microcystin YR
  C12157 Myxalamid S
  C12158 Myxalamid A
  C12159 Myxalamid B
  C12160 Myxalamid C
  C12161 Myxalamid D
  C15674 Myxothiazol A
  C15675 Myxothiazol Z
  C02899 beta-Cyclopiazonate
  C03032 Cyclopiazonic acid
PK15 Phenolic lipids
  PK1501 Alkyl phenols and derivatives
    C14464 4-Butylphenol
    C14466 4-Pentylphenol
    C14465 4-Hexylphenol
    C14698 4-Heptylphenol
    C14132 4-Octylphenol
    C14550 4-Nonylphenol
    C14245 4-Dodecylphenol
    C10785 (15:1)-Cardanol
    C17744 1-(4-Hydroxyphenyl)-1-decene-3,5-dione
    C17747 5-Hydroxy-1-(4-hydroxyphenyl)-3-decanone
  PK1502 Alkyl catechols and derivatives
    C10839 Urushiol III
    C17745 1-(3,4-Dihydroxyphenyl)-1-decene-3,5-dione
    C17748 1-(3,4-Dihydroxyphenyl)-5-hydroxy-3-decanone
    C17746 1-Dehydro-[6]-gingerdione
    C10459 [6]-Gingerdione
    C10462 [6]-Gingerol
    C17495 [8]-Gingerol
    C17496 [10]-Gingerol
    C10494 [6]-Shogaol
    C10482 [6]-Paradol
    C17840 Dehydrozingerone
    C17497 Zingerone
    C10443 Curcumin
    C17826 Hexahydrocurcumin
    C17742 Demethoxycurcumin
    C17743 Bisdemethoxycurcumin
    C17749 Curcumin monoglucoside
    C17750 Curcumin diglucoside
  PK1503 Alkyl resorcinols and derivatives
    C18343 4-Butylresorcinol
    C10770 Bilobol
    C10800 Grevillol
    C10809 5-Pentadecylresorcinol
    C10802 5-(Heptadec-12-enyl)resorcinol
    C20219 Cannabigerol
  PK1504 Anacardic acids and derivatives
    C10759 6-Pentadecylsalicylic acid
    C10794 Ginkgoic acid
    C20417 Olivetolic acid
    C20406 Cannabigerolate
  PK1505 Alkyl hydroquinones and derivatives
    C10342 Embelin
    C10373 5-O-Methylembelin
    C10399 Rapanone
PK00 Other Polyketides
  lassification based on LIPID MAPS [ pubmed ]
